mir9-1 (ZFIN:ZDB-MIRNAG-070720-1)
Organism: Danio rerio
Type: Gene Ontology causal activity model

Annotated activities:
- dre-mir-9-1 acts causally upstream of or within response to ethanol [direct assay: PMID 23800254]
- dre-mir-9-1 acts causally upstream of or within head development [mutant phenotype: PMID 23800254]